MNXR199054: reaction in the MetaNetX namespace

Reaction: (2E)-geranyl diphosphate (MNXM100) + H(+) (MNXM1) + bergaptol (MNXM3925) = bergomottin (MNXM103047) + diphosphate (MNXM11)
Mass and charge balanced.
EC numbers: 2.5.1.-

The same reaction in each source database:
- KEGG R12881: Bergaptol + Geranyl diphosphate <=> Bergamottin + Diphosphate
